Reaction catalysed:
- L-2,4-diaminobutanoate + H(+) = propane-1,3-diamine + CO2
Rhea reactions: L-2,4-diaminobutanoate + H(+) = propane-1,3-diamine + CO2 (RHEA:15689)
Cofactors recorded on its proteins: pyridoxal 5'-phosphate (3)
Pathways recorded on its proteins:
- Amine and polyamine biosynthesis; 1,3-diaminopropane biosynthesis; 1,3-diaminopropane from L-aspartate 4-semialdehyde (2)
- Siderophore biosynthesis; rhizobactin biosynthesis (1)

Swiss-Prot proteins (3 in 3 organisms):
- Acinetobacter baumannii: ddc (Q43908)
- Haemophilus influenzae (strain ATCC 51907 / DSM 11121 / KW20 / Rd): ddc (P71362)
- Rhizobium meliloti (strain 1021) (Ensifer meliloti) (Sinorhizobium meliloti): rhbB (Q9Z3R1)

This is EC 4.1.1.86, diaminobutyrate decarboxylase.
Other names: DABA DC; L-2,4-diaminobutanoate carboxy-lyase; L-2,4-diaminobutyrate decarboxylase
Class: Lyases (EC 4.-.-.-) > Carbon-carbon lyases (EC 4.1.-.-) > Carboxy-lyases (EC 4.1.1.-)
Comments:
- N(4)-acetyl-L-2,4-diaminobutanoate, 2,3-diaminopropanoate, ornithine and lysine are not substrates.
- In Acinetobacter baumannii it is cotranscribed with the neighboring dat gene that encodes EC 2.6.1.76, which can supply the substrate for the decarboxylase.
